Kynurenine catabolic pathway showing relevant enzymes related directly or indirectly to the anthranilic acid pathway and nigella damascena seed- anthranilic acid-twin pathway, leading to structurally anthranilic acid/3-OHAA related protoalkaloids
Procognitive effects of methyl 2-amino-3-methoxybenzoate (or daopine) may involve the dorsal striatal anthranilic acid pathway and mutimetabolite-multitarget pharmacology. Yami Bright, et al. Behav Pharmacol. 2025 Jul 01;36(6). PMC12329809, F6

Kynurenine catabolic pathway showing relevant enzymes related directly or indirectly to the anthranilic acid pathway and nigella damascena seed- anthranilic acid-twin pathway, leading to structurally anthranilic acid/3-OHAA related protoalkaloids. While the brain (microglia)-anthranilic acid pathway gives rise to only 3-OHAA, multiple methylated 3-OHAA-related compounds (including DAO) are biosynthesized from the plant seed anthranilic acid pathway, yet with multitarget activities. The different possible targeted enzymes are presented inside the cycles. AA, anthranilic acid; AAMO, anthranilic acid monoxygenase; DAO, daopine; 3-HK-KYN, 3-hydroxykynurenine; KAT-II, kynurenine aminotransferase II; KMO, kynurenine monoxygenase; KYN, kynurenine; KYNA, kynurenic acid; KYNU, kynureninase; 3-OHAA, 3-hydroxyanthranilic acid; QA, quinolinic acid

Text mining of the figure suggests these Homo sapiens genes: DAO, KYNU, KMO
